Organism: Homo sapiens

Ligands in cell-cell communication lists:
[this receptor] (Protocadherin alpha-11): listed by CellChatDB v2; PCDH signalling; cell-cell contact; PMID 35253643, 32694982
PCDHGB1 (Protocadherin gamma-B1): listed by NicheNet v1; predicted

Receptor: PCDHA11
Protein name: Protocadherin alpha-11